General view of Wnt signalling pathway
Cytoskeletal Control and Wnt Signaling—APC’s Dual Contributions in Stem Cell Division and Colorectal Cancer. M. Angeles Juanes. Cancers (Basel). 2020 Dec;12(12):3811. PMC7766042, Figure 4

General view of Wnt signalling pathway. (A) In absence of Wnt signalling, APC forms a ’destruction complex’ with Axin, Casein Kinase (CK1), Glycogen Synthase Kinase 3 (GSK3) that leads to hyperphosphorylation of beta-catenin, and consequently degradation. (B) Wnt stimulation leads to the inactivation and/or dissociation of the destruction complex. In this case, Wnt ligand binds to a Frizzled (Fz)/LRP5/6 cell-surface receptor complex. This Wnt complex leads to stabilisation of hypophosphorylated beta-catenin, which enters the nucleus and interacts with transcription factors (TCF/LEF proteins) to activate gene transcription. PM: Plasma membrane. ECM: Extracellular matrix.
